Reaction: 4alpha-hydroxymethyl-4beta-methyl-5alpha-cholest-7-en-3beta-ol + 2 FERROCYTOCHROME-B5 + O2 = 3beta-hydroxy-4beta-methyl-5alpha-cholest-7-ene-4alpha-carbaldehyde + 2 FERRICYTOCHROME-B5 + 2 H2O
Not balanced or not checked.
Compounds:
- 4alpha-hydroxymethyl-4beta-methyl-5alpha-cholest-7-en-3beta-ol (MNXM1370954; chebi:146140), C29H50O2, charge 0, SMILES CC(C)CCC[C@@H](C)[C@H]1CC[C@H]2C3=CC[C@H]4[C@](C)(CO)[C@@H](O)CC[C@]4(C)[C@H]3CC[C@]12C
- FERROCYTOCHROME-B5 (MNXM726613; seedM:cpd27031), C34H30FeN4O4*, charge -2, SMILES [*][Fe-2]123N4C5=CC6=C(C=C)C(C)=C(C=C7C(C)=C(CCC(=O)[O-])C(=[N+]71)[CH+]C1=C(CCC(=O)[O-])C(C)=C(C=C4C(C=C)=C5C)N12)N63
- O2 (MNXM735438; chebi:15379), O2, charge 0, SMILES O=O
- 3beta-hydroxy-4beta-methyl-5alpha-cholest-7-ene-4alpha-carbaldehyde (MNXM726155; chebi:16286), C29H48O2, charge 0, SMILES CC(C)CCC[C@@H](C)[C@H]1CC[C@H]2C3=CC[C@H]4[C@](C)(C=O)[C@@H](O)CC[C@]4(C)[C@H]3CC[C@]12C
- FERRICYTOCHROME-B5 (MNXM726595; seedM:cpd27029), C34H30FeN4O4*, charge -1, SMILES [*][Fe-]123N4C5=CC6=C(C=C)C(C)=C(C=C7C(C)=C(CCC(=O)[O-])C(=[N+]71)[CH+]C1=C(CCC(=O)[O-])C(C)=C(C=C4C(C=C)=C5C)N12)N63
- H2O (WATER; mnx:WATER), H2O, charge 0, SMILES [H]O[H]

The same reaction in each source database:
- ModelSEED: O2 + 2 H+ + 4beta-Hydroxymethyl-4alpha-methyl-5alpha-cholest-7-en-3beta-ol + 2 FERROCYTOCHROME-B5 = 2 H2O + 3beta-Hydroxy-4beta-methyl-5alpha-cholest-7-ene-4alpha-carbaldehyde + 2 FERRICYTOCHROME-B5

Names: methylsterol monooxygenase

Source identifiers: ModelSEED rxn45775
MetaNetX MNXR186497
